Relations of Homo sapiens TBX3 in Comparative Toxicogenomics Database, through Pathway Commons
This database curates links between chemicals and genes. Its gene-to-gene pairs are inferred by rule, often only because both genes are linked to the same chemical, so the cited papers may not show a direct effect.

TBX3 has its expression controlled by FGF9 [PMID 21098263]; INS [PMID 28628672]; NOG [PMID 27188386]; PPP2CA [PMID 28548306]; TGFB1 [PMID 30165855].
TBX3 is affected by (-)-epigallocatechin 3-gallate [PMID 22079256]; 1,8-cineole [PMID 36331666]; 17beta-estradiol [PMID 22574217, 24424067, 30165855]; 2,3,7,8-tetrachlorodibenzodioxine [PMID 16697128, 19692669, 20106945, 21570461, 21632981, 21802500 and 3 more]; 2-palmitoylglycerol [PMID 37199045]; 3,3',4,4',5-pentachlorobiphenyl [PMID 19692669]; 3-isobutyl-1-methyl-7H-xanthine [PMID 28628672]; 3-methylcholanthrene [PMID 23397585]; 4,4'-sulfonyldiphenol [PMID 28628672, 31601247]; 5-aza-2'-deoxycytidine [PMID 16367923]; 6-propyl-2-thiouracil [PMID 23397585]; FR900359 [PMID 37730182]; GW 4064 [PMID 31437187]; Iopanoic acid [PMID 23397585]; Lactic Acid [PMID 30851411]; N(alpha)-methyl-L-tryptophan [PMID 31054353]; PD173074 [PMID 21098263]; S-(1,2-dichlorovinyl)-L-cysteine [PMID 35811015]; Silver [PMID 26014281]; Zinc deficiency [PMID 18593933]; afimoxifene; aldehyde [PMID 25014914]; all-trans-retinoic acid [PMID 16604517, 21934132, 23724009]; amiodarone [PMID 23397585]; amitrole [PMID 23397585, 30047161].
TBX3 is affected by aristolochic acid A [PMID 33212167]; arsenite(3-) [PMID 23974009]; benzo[a]pyrene [PMID 21802500, 22316170, 27901495]; bisphenol A [PMID 20678512, 24424067, 28628672, 29275510, 31601247, 32145629]; butanal [PMID 26079696]; cadmium dichloride [PMID 23397585]; caffeine [PMID 35688186]; copper(II) sulfate [PMID 19549813]; coumarin [PMID 35688186]; cylindrospermopsin [PMID 24921660]; dexamethasone [PMID 28628672]; dicrotophos [PMID 28302478]; dimethoate [PMID 23397585]; dorsomorphin [PMID 27188386]; enzacamene [PMID 23397585]; estrogen [PMID 21098263]; fenvalerate [PMID 23397585]; fonofos [PMID 22847954]; fulvestrant [PMID 31601247]; hydrogen peroxide [PMID 20044591]; indometacin [PMID 28628672]; leflunomide [PMID 28988120]; lipopolysaccharide [PMID 35811015]; methimazole [PMID 23397585]; methoxychlor [PMID 23397585].
TBX3 is affected by methylisothiazolinone [PMID 31629900]; methylmercury chloride [PMID 28001369]; methylmercury compound [PMID 21664453, 23397585]; nickel atom [PMID 25583101]; panobinostat [PMID 26733615]; paracetamol [PMID 26690555, 29067470, 33387578]; parathion [PMID 22847954]; pentanal [PMID 26079696]; potassium chromate [PMID 22079256]; propanal [PMID 26079696]; quercetin [PMID 21632981]; silicon dioxide [PMID 25351596]; sulindac [PMID 11906190]; sunitinib [PMID 31533062]; terbufos [PMID 22847954]; urethane [PMID 28818685]; valproic acid [PMID 24383497, 26272509, 27188386, 28001369]; zinc sulfate [PMID 16330358].